stallimycin
organism not stated, Comparative Toxicogenomics Database, MeSH C030000

Stallimycin binds to mRNA:
- TYMS (PMID 21814787)
